RHEA:79111: cholate + L-arginine = L-arginocholate + H2O

Left side:
- cholate: CHEBI:29747; formula C24H39O5, charge -1; SMILES C[C@H](CCC(=O)[O-])[C@H]1CC[C@H]2[C@@H]3[C@H](O)C[C@@H]4C[C@H](O)CC[C@]4(C)[C@H]3C[C@H](O)[C@]12C
- L-arginine [L-argininium(1+)]: CHEBI:32682; formula C6H15N4O2, charge 1; SMILES NC(=[NH2+])NCCC[C@H]([NH3+])C(=O)[O-]
Right side:
- L-arginocholate: CHEBI:229713; formula C30H52N4O6, charge 0; SMILES C[C@H](CCC(=O)N[C@@H](CCCNC(N)=[NH2+])C(=O)[O-])[C@H]1CC[C@H]2[C@@H]3[C@H](O)C[C@@H]4C[C@H](O)CC[C@]4(C)[C@H]3C[C@H](O)[C@]12C
- H2O [water]: CHEBI:15377; formula H2O, charge 0; SMILES O
Reaction SMILES (left to right): [H][C@@]12C[C@H](O)CC[C@]1(C)[C@@]1([H])C[C@H](O)[C@@]3(C)[C@@]([H])(CC[C@]3([H])[C@H](C)CCC(=O)[O-])[C@]1([H])[C@H](O)C2.NC(=[NH2+])NCCC[C@H]([NH3+])C(=O)[O-]>>[H][C@@]12C[C@H](O)CC[C@]1(C)[C@@]1([H])C[C@H](O)[C@@]3(C)[C@@]([H])(CC[C@]3([H])[C@H](C)CCC(=O)N[C@@H](CCCNC(N)=[NH2+])C(=O)[O-])[C@]1([H])[C@H](O)C2.[H]O[H]
Status: approved, chemically balanced.
Gene Ontology function: GO:7770007 L-arginine conjugated cholate hydrolase activity
Specific form of: an L-alpha-amino acid + cholate = an N-choloyl-L-alpha-amino acid + H2O (RHEA:79087)

Enzymes curated in Swiss-Prot (1 proteins, 1 organisms):
- Clostridium perfringens (strain 13 / Type A): cbh, Bile salt hydrolase/transferase (P54965; physiological direction left-to-right; experimental; PMID:38326608)

Literature: PMID:38326608
